Phosphoglucomutase-like protein 5 (gene PGM5, UniProt Q15124, HMDBP08789, locus 9q13); also called Aciculin, PGM-RP, Phosphoglucomutase-related protein

Organism: Homo sapiens
Location: Cytoplasm; cytoskeleton; Cell junction; adherens junction
General function: Involved in intramolecular transferase activity, phosphotransferases
Specific function: Component of adherens-type cell-cell and cell-matrix junctions. Lacks phosphoglucomutase activity
Domains: PGM_PMM_I (PF02878), PGM_PMM_II (PF02879), PGM_PMM_III (PF02880)

Associated metabolites:
Magnesium

Gene Ontology:
Function: isomerase activity; intramolecular transferase activity; intramolecular transferase activity, phosphotransferases; binding; catalytic activity; ion binding; magnesium ion binding; metal ion binding; cation binding
Process: metabolic process; primary metabolic process; carbohydrate metabolic process

References:
PMID 14702039, PMID 15489334, PMID 15164053, PMID 9342213, PMID 8631316, PMID 8175905